thr operon leader peptide
KEGG ortholog K08278
Symbol: thrL

Genes in model organisms:
Escherichia coli K-12 MG1655: thrL
